MNXR199289: reaction in the MetaNetX namespace

Reaction: Prestrychnine = caracurine VII
Not balanced or not checked.

The same reaction in each source database:
- KEGG R13334: Wieland-Gumlich aldehyde <=> Prestrychnine
